# TfIIB (Transcription factor IIB)

Organism: Drosophila melanogaster
Source: DroID transcription factor to gene interactions

Targets from modENCODE-24-JAN-11 (2776):
128up, 14-3-3epsilon, 14-3-3zeta, AANATL4, aay, ABCB7, Abcd3, Abp1, abs, Acer, Acf, Ack, Acn, Act5C, Actn, ACXD, Acyp2, Ada, Ada3, AdamTS-B, ADD1, Adi1, Adk2, Adss, Aduk,
Aef1, Afg3l2, ago, AGO1, Agpat3, AIF, Ak2, Akap200, akirin, Akt, Aladin, AlaRS, AlaRS-m, Alg1, Alg11, AlkB, alph, alpha-Cat, alpha-Man-Ia, alpha-Man-Ib, alpha-Man-IIb, alpha-Spec, alpha4GT1, alphaCOP, alphaSnap,
alphaTub84B, alt, Ama, Amph, amrt, Amun, anchor, angel, Ankle2, anne, Anp, AnxB11, aop, AP-1sigma, AP-2alpha, AP-2mu, AP-2sigma, aPKC, Apl, app, Aprt, Apt1, Arc42, Arf1, Arf6,
ArfGAP3, Arfip, Arglu1, ArgRS, Arl2, Arl5, Arl8, arm, armi, Arms, Arp1, Arp3, Arpc1, Arpc2, Arpc5, arr, Ars2, Art1, Art4, Art8, aru, Asap, asf1, ash1, ash2,
asl, asp, Asph, ASPP, AspRS, AspRS-m, asrij, asRNA:CR17025, asRNA:CR42254, ast, Asx, Atg1, Atg13, Atg16, Atg17, Atg18a, Atg18b, Atg2, Atg3, Atg5, Atg8a, Atg9, atl, atms, atos,
ATP6AP2, ATPsynB, ATPsynbeta, ATPsynC, ATPsynD, ATPsynF, Atu, aurB, aux, ave, awd, Axud1, B4, B52, babo, Bacc, baf, bai, ball, Bap55, Bap60, BaraC, barc, barr, BBS1,
BCAS2, BCL7-like, Bcs1, bdg, bdwf, BEAF-32, beag, bel, Bem46, beta'COP, beta-Spec, betaggt-I, betaGlu, Bgb, BHD, BI-1, bib, bic, Bicra, bif, bigmax, Bin1, bin3, Bka, Blimp-1,
Blm, Blos1, blot, blw, bmm, bnk, BobA, bocks, BOD1, Boh2, boi, bol, bon, bonsai, bora, BORCS6, Br140, brat, Brca2, Brd, Brd7-9, Brd8, Bre1, brk, Brms1,
Brr2, Bruce, BRWD3, Bsg, BTBD9, BtbVII, BthD, Btk, btn, btsz, Bub1, Bub3, Buffy, Bug22, BuGZ, Bulli, bves, bwa, bys, c(3)G, c11.1, c12.1, c12.2, C3G, ca,
CaBP1, cact, cactin, Cad74A, Cadps, Caf1-105, Caf1-180, CalpA, Calr, CaMKII, cana, Cap-D2, Cap-G, Caper, Capr, capt, car, cav, cbc, Cbp20, Cbp80, Ccm3, CCT2, CCT4, CCT5,
CD98hc, Cda9, Cdc14, Cdc27, Cdc37, Cdc5, Cdc50, Cdc7, Cdep, cdi, Cdk1, Cdk12, CDK2AP1, Cdk7, Cdk9, ced-6, CenB1A, cert, cerv, Cfp1, cg, CG10011, CG10026, CG10035, CG10053,
CG10077, CG10147, CG10214, CG1024, CG10286, CG10336, CG10338, CG10343, CG10353, CG10375, CG10376, CG10383, CG10405, CG10417, CG10445, CG10465, CG10467, CG10479, CG10492, CG10494, CG10516, CG10555, CG10565, CG10576, CG10581,
CG10600, CG10731, CG1074, CG10803, CG10809, CG10914, CG10948, CG10949, CG10973, CG11018, CG11030, CG1105, CG11050, CG11069, CG11076, CG11109, CG11125, CG11149, CG11247, CG11307, CG11367, CG11414, CG1142, CG11436, CG11456,
CG11504, CG11563, CG11583, CG11586, CG1161, CG11617, CG11698, CG1172, CG11723, CG11777, CG11791, CG11825, CG11839, CG11857, CG11920, CG11927, CG11970, CG11975, CG11999, CG12010, CG12016, CG12025, CG12054, CG12091, CG12093,
CG12096, CG12099, CG12112, CG12155, CG12159, CG12171, CG12182, CG12253, CG1227, CG12325, CG1233, CG12341, CG12343, CG12375, CG12379, CG12391, CG12576, CG12581, CG12608, CG1265, CG12698, CG12713, CG1273, CG12818, CG12848,
CG12863, CG12896, CG12909, CG12929, CG12935, CG12974, CG12991, CG13001, CG13016, CG13018, CG13029, CG13086, CG13096, CG13097, CG1316, CG1317, CG13177, CG13326, CG13334, CG13339, CG13344, CG13373, CG13384, CG13392, CG13398,
CG13427, CG13428, CG1344, CG13454, CG13465, CG13484, CG13531, CG1360, CG13603, CG13609, CG13671, CG13690, CG13698, CG13742, CG13775, CG13784, CG13887, CG13894, CG13901, CG13919, CG13926, CG13970, CG14005, CG14036, CG14074,
CG14111, CG1416, CG14230, CG14232, CG14270, CG14414, CG14440, CG14441, CG14450, CG14478, CG14488, CG14561, CG14610, CG14641, CG14657, CG14667, CG14712, CG14722, CG14757, CG14767, CG14829, CG1486, CG14937, CG14965, CG14968,
CG14995, CG15014, CG15027, CG15099, CG15107, CG15120, CG1513, CG15136, CG15141, CG15160, CG15237, CG1529, CG15386, CG1542, CG15445, CG15471, CG15482, CG15514, CG15525, CG15561, CG15601, CG15628, CG15701, CG15706, CG15715,
CG15717, CG15743, CG15914, CG15916, CG1622, CG1637, CG1662, CG1671, CG16736, CG1677, CG16787, CG16812, CG16820, CG16903, CG16935, CG16952, CG16957, CG16959, CG16972, CG16974, CG16985, CG17002, CG1703, CG17059, CG17068,
CG17078, CG17186, CG17191, CG17219, CG17233, CG17271, CG17327, CG17328, CG1737, CG17574, CG17593, CG17597, CG17598, CG17600, CG17612, CG17625, CG1764, CG17660, CG17681, CG17721, CG17786, CG17834, CG1785, CG1789, CG17977,
CG17996, CG1806, CG18132, CG18213, CG1824, CG18259, CG18273, CG18549, CG18749, CG18809, CG1888, CG1902, CG1910, CG1943, CG1951, CG1965, CG2004, CG2021, CG2059, CG2063, CG2113, CG2124, CG2145, CG2182, CG2186,
CG2200, CG2201, CG2211, CG2247, CG2656, CG2691, CG2698, CG2712, CG2765, CG2852, CG2875, CG2887, CG2889, CG2909, CG2915, CG2921, CG2926, CG2931, CG2972, CG30015, CG30016, CG30020, CG30091, CG30105, CG30122,
CG30183, CG30192, CG30195, CG30289, CG3032, CG30338, CG30349, CG3036, CG30373, CG3038, CG30389, CG30394, CG30496, CG3071, CG3085, CG31041, CG31064, CG31109, CG31111, CG31121, CG31122, CG31125, CG31126, CG31141, CG31156,
CG31211, CG31223, CG31224, CG31229, CG31301, CG31342, CG31347, CG31365, CG31368, CG31441, CG31510, CG31516, CG31523, CG3156, CG3163, CG31635, CG31637, CG31638, CG31650, CG31678, CG31800, CG31908, CG31922, CG31957, CG32052,
CG32095, CG32100, CG32147, CG32161, CG32163, CG32176, CG32191, CG3226, CG32262, CG32263, CG32313, CG32344, CG32409, CG32428, CG32447, CG32452, CG32486, CG32533, CG32576, CG32590, CG32638, CG32856, CG33096, CG33099, CG33107,
CG33108, CG33111, CG33116, CG33155, CG33169, CG33203, CG33217, CG33228, CG33229, CG33230, CG33253, CG3337, CG33474, CG33635, CG33672, CG33695, CG33722, CG33932, CG33995, CG34015, CG34117, CG34126, CG34132, CG34133, CG34136,
CG34140, CG34150, CG34159, CG34164, CG34179, CG34183, CG34194, CG34214, CG34290, CG34298, CG3430, CG34348, CG3448, CG3500, CG3527, CG3548, CG3558, CG3634, CG3652, CG3702, CG3732, CG3740, CG3776, CG3862, CG3894,
CG3918, CG3919, CG4022, CG4042, CG4080, CG4119, CG4210, CG42239, CG42258, CG42306, CG42336, CG42340, CG42371, CG42374, CG42376, CG42455, CG42488, CG42518, CG42542, CG42553, CG42554, CG42556, CG42588, CG42633, CG42699,
CG42724, CG42788, CG4281, CG4287, CG4294, CG4338, CG4360, CG4364, CG43740, CG43759, CG43867, CG43901, CG4424, CG4440, CG4452, CG4455, CG44774, CG44838, CG45263, CG4537, CG4553, CG4554, CG4593, CG4598, CG4612,
CG4619, CG4645, CG4646, CG4751, CG4768, CG4806, CG4820, CG4829, CG4854, CG4880, CG4927, CG4949, CG4972, CG4975, CG4984, CG5013, CG5033, CG5087, CG5098, CG5116, CG5126, CG5196, CG5235, CG5245, CG5276,
CG5281, CG5339, CG5346, CG5404, CG5439, CG5445, CG5500, CG5504, CG5510, CG5516, CG5543, CG5641, CG5664, CG5674, CG5708, CG5746, CG5757, CG5776, CG5793, CG5808, CG5815, CG5828, CG5854, CG5880, CG5885,
CG5902, CG5934, CG5986, CG6013, CG6015, CG6051, CG6066, CG6136, CG6138, CG6153, CG6191, CG6204, CG6230, CG6283, CG6340, CG6398, CG6424, CG6426, CG6454, CG6621, CG6654, CG6674, CG6693, CG6695, CG6724,
CG6788, CG6805, CG6833, CG6928, CG6937, CG6951, CG6961, CG6962, CG6966, CG6978, CG7006, CG7044, CG7071, CG7115, CG7130, CG7148, CG7156, CG7218, CG7222, CG7227, CG7239, CG7326, CG7367, CG7369, CG7376,
CG7394, CG7430, CG7453, CG7483, CG7484, CG7518, CG7536, CG7556, CG7564, CG7600, CG7611, CG7639, CG7655, CG7656, CG7706, CG7741, CG7744, CG7747, CG7791, CG7841, CG7849, CG7872, CG7879, CG7943, CG7950,
CG7974, CG7985, CG8031, CG8032, CG8079, CG8097, CG8132, CG8135, CG8142, CG8155, CG8173, CG8176, CG8188, CG8191, CG8243, CG8281, CG8306, CG8312, CG8323, CG8353, CG8360, CG8414, CG8441, CG8526, CG8531,
CG8578, CG8620, CG8635, CG8668, CG8671, CG8677, CG8777, CG8814, CG8833, CG8841, CG8892, CG8908, CG8924, CG8929, CG8939, CG8993, CG9018, CG9084, CG9123, CG9135, CG9166, CG9205, CG9215, CG9257, CG9281,
CG9289, CG9300, CG9302, CG9304, CG9328, CG9356, CG9406, CG9467, CG9485, CG9609, CG9636, CG9667, CG9705, CG9752, CG9775, CG9784, CG9795, CG9801, CG9849, CG9875, CG9915, CG9921, CG9933, CG9948, chb,
Chchd2, Chchd3, Chd1, CheA56a, Chi, chic, chico, chif, Chrac-14, Chro, ci, CIAPIN1, cib, cic, cid, cin, Cisd2, Ciz1, Cka, CkIalpha, CkIIalpha, CkIIalpha-i1, ckn, Cks30A, Cks85A,
Clamp, Clbn, Clc, ClC-c, CLIP-190, Clp, ClpP, clu, cmet, CNBP, cni, cno, Cog6, cold, colt, comm2, Con, conv, Coprox, Coq4, Coq7, Coq9, CoRest, corn, Corp,
corto, cos, Cox17, COX4L, COX5A, COX6B, COX7A, COX7C, COX8, Cp110, Cp190, cpa, Cpr, Cpsf160, Cpsf6, Cpsf73, CR15345, crc, CREG, CRIF, Crk, crn, Crz, Cse1, Csk,
CSN3, CSN8, Csp, CstF50, CstF64, csul, CtBP, ctp, Ctr9, CtsB, CtsF, CtsL1, CtsL4, Ctu1, cue, Cul1, Cul4, Cul5, cv, CycA, CycB, CycC, CycD, CycE, CycG,
CycH, CycT, Cyfip, Cyp1, cyp33, Cyp6a22, cype, Cypl, cyst, D, D1, D12, d4, da, Dab, dac, Dad1, daed, dan, danr, Dap160, Dark, Daxx, Dbct, dbe,
dbo, Dbp45A, Dbp73D, Dcp-1, DCP1, DCP2, DCTN1-p150, DCTN5-p25, Dd, Delta, Den1, DENR, Det, Df31, Dfd, Dg, dgo, dgrn, dgt2, dgt4, Dh44, Dhc36C, Dhdds, Dhod, Dhpr,
Dhx15, dia, Diap1, dikar, dj-1beta, Dlc90F, dlg1, Dlip1, Dlip3, Dlish, dlt, dmpd, dmt, Dmtn, DnaJ-H, DNAlig1, dnk, dnt, Doa, dob, Doc3, dock, Dok, dom, dome,
dos, Dp, Dph1, Dph4, Dph5, Dpit47, Dpm2, dpn, dpp, dpr17, Dpy-30L1, Drak, dre4, Dref, Drep2, Drice, drk, drl, Droj2, drongo, drpr, dsh, Dsp1, Dtg, Dtwd2,
dunk, dup, Dus1, dUTPase, dwg, dx, Dyrk3, E(bx), E(Pc), E(var)3-9, e(y)3, E2f1, E2f2, Eaf, eas, east, Eb1, ebi, ec, eco, EcR, Ect3, Edem1, Edem2, eEF1alpha2,
eEF1beta, eEF1delta, eEF1gamma, eEF2, Efa6, eff, Egfr, egh, egr, Ehbp1, eIF1, eIF1A, eIF2alpha, eIF2Bbeta, eIF2beta, eIF3a, eIF3b, eIF3c, eIF3d1, eIF3e, eIF3f1, eIF3h, eIF3k, eIF3l, eIF3m,
eIF4A, eIF4E6, eIF4G1, eIF4G2, eIF4H1, eIF5, eIF5B, eIF6, Eip63E, Elba2, elm, EloA, EloB, EloC, Elp1, Elys, ema, emb, EMC1, EMC3, EMC6, ems, en, ena, enok,
ens, Eogt, Ephrin, eRF3, ergic53, ERp60, ERR, Etl1, Evi5, ex, exd, Exd2, ey, Fadd, Faf2, fand, Fas2, fax, FBgn0000054, FBgn0000409, FBgn0000556, FBgn0001974, FBgn0001981, FBgn0002607, FBgn0003328,
FBgn0003732, FBgn0003887, FBgn0003888, FBgn0004364, FBgn0005630, FBgn0011571, FBgn0013984, FBgn0015324, FBgn0015393, FBgn0015541, FBgn0016700, FBgn0019947, FBgn0021818, FBgn0024332, FBgn0025286, FBgn0026370, FBgn0027885, FBgn0028665, FBgn0029128, FBgn0029899, FBgn0032915, FBgn0033059, FBgn0033342, FBgn0033356, FBgn0033359,
FBgn0033466, FBgn0034496, FBgn0035195, FBgn0035987, FBgn0036169, FBgn0036546, FBgn0036660, FBgn0037010, FBgn0037636, FBgn0037645, FBgn0038421, FBgn0038639, FBgn0050007, FBgn0050118, FBgn0051713, FBgn0053123, FBgn0053139, FBgn0053199, FBgn0259704, FBgn0259705, FBgn0259917, FBgn0259979, FBgn0260441, FBgn0261014, FBgn0261241,
FBgn0261593, FBgn0261606, FBgn0261882, FBgn0262511, FBgn0265434, FBgn0267727, Fbl6, Fbxl7, FBXO11, feo, Fib, fidipidine, Fim, Fit1, Fitm, fj, Fkbp12, Fkbp39, fkh, fl(2)d, Flacc, flfl, Flo2, fmt, Fnta,
fog, fra, frc, frj, Frl, fs(1)h, Fs(2)Ket, fs(2)ltoPP43, Fsn, fus, fwd, fwe, fy, fzy, G9a, Galphai, Galphas, gammaCOP, gammaTub23C, Gapvd1, garz, Gas41, GATAd, GatC, gb,
gbb, Gbeta13F, Gbs-70E, gcl, Gclm, gcm, Gcn5, Gdi, gdl, gdl-ORF39, gek, geko, geminin, gfzf, Ggamma1, ghi, Gint3, gkt, GlcT, glec, GlnRS, glo, GluProRS, GlyRS, Gmap,
Gmppa, Gnptab, gny, goe, Gos28, Gp210, Gp93, Gpat4, gpp, Gprk2, Gr32a, Graf, grh, Grip71, Grip84, gro, grp, Grp170, Grx3, Grx5, gsb, GstD11, gukh, gus, gw,
gwl, GXIVsPLA2, Gyf, H, Hacl, halo, hang, Hap40, Hat1, HBS1, hd, HDAC1, HDAC4, heix, Hel25E, Hem, Herp, hfp, hfw, hh, HINT1, HipHop, Hipk, HIPP1, His2Av,
His3.3A, His3.3B, His4r, hiw, hkb, Hmbs, Hmgcr, HmgD, Hmgs, Hmr, Hmt-1, Hmt4-20, Hmu, hng1, HnRNP-K, Ho, homer, hook, hop, how, HP5, Hph, hpo, hppy, HPS4,
Hr96, Hrb27C, Hrb87F, Hrb98DE, Hrd3, hrm, hry, Hs2st, Hsc70-4, Hsc70-5, Hsepi, Hsf, Hsp83, HSPC300, hth, HtrA2, hts, hyd, Hydr2, Hyls1, hzg, Ibf1, Ibf2, Ice1, icln,
idc, Ide, Idh3a, Idi, if, ifc, Ifrd1, IKKbeta, IKKepsilon, IleRS, Ilp4, Incenp, indra, Ing3, INPP5E, insv, IntS1, IntS2, IntS6, Invadolysin, Inx2, Inx3, Ip259, IPIP, Ipk2,
iPLA2-VIA, Ir48c, Irp-1A, Isha, Iswi, ItgaPS5, jagn, janA, janB, Jarid2, Jasper, jbug, JhI-21, jigr1, jing, JMJD6, jumu, jvl, Kap-alpha3, Kap3, Kat60, Kaz, kcc, KdelR, Kdm2,
Kdm3, Kdm5, kdn, Keap1, kek4, kek5, kel, kermit, Khc-73, kibra, kis, kkv, klar, Klp10A, Klp3A, Klp67A, klu, kni, koi, Kpc1, Kr, kra, kri, Krn, KrT95D,
krz, kto, kud, kuk, kune, kuz, l(1)10Bb, l(1)G0020, l(1)G0289, l(1)G0320, l(2)09851, l(2)34Fd, l(2)37Bb, l(2)dtl, l(2)k01209, l(2)k05819, l(2)k09022, l(2)k14505, l(3)04053, l(3)05822, l(3)07882, l(3)72Dn, l(3)73Ah, l(3)76BDm, l(3)87Df,
l(3)L1231, l(3)mbt, l(3)neo38, l(3)neo43, La, lab, Lac, Lam, Lamtor1, LanB1, lark, Larp4B, Larp7, Las, Lasp, lawc, LBR, Ldaf1, Ldh, lds, lectin-22C, levy, Lhr, lig, lili,
lilli, Lime, lin, link, Lint-1, Liprin-alpha, Liprin-beta, Lis-1, lmgA, lmgB, lncRNA:CR13130, lncRNA:CR30055, lncRNA:CR42862, Lnk, Lnpk, loj, lok, lolal, LPCAT, Lpin, Lpt, lqf, Lrch, LSm1, Lsm10,
LSm3, LSm7, Ltn1, lwr, m-cup, Mad, Mad1, mad2, Madm, Magi, mago, MagR, mahj, mam, MAN1, Map205, MAPk-Ak2, Mapmodulin, Marf, mars, mask, mats, Max, mbc, MBD-R2,
mbo, Mbs, Mccc1, Mcm2, Mcm5, Mcr, MCTS1, Mdr49, me31B, Med, MED10, MED14, MED19, MED26, MED27, MED28, MED31, MED8, MED9, Mef2, mEFG1, mEFTs, mEFTu1, Megf8, mei-217,
mei-218, mei-38, mei-S332, Meics, Membrin, Men, Men-b, MEP-1, MESK2, MESR3, MESR4, Mettl14, Mettl2, Mettl3, Mettl5, mfrn, Mgat3, Mgat4a, mgl, Mgtor, mh, mi, Mi-2, mib1, mib2,
mid, mio, mip120, mip130, miple2, mira, Miro, Mitofilin, Mkk4, Mkp, MKP-4, Mkp3, Mkrn1, mldr, Mlf, MME1, Mms19, mms4, mnb, Mob2, Mob4, Mocs2B, mod, mod(mdg4), Moe,
Mondo, mor, Mpp6, MRG15, MrgBP, mri, MRP, mRpL11, mRpL16, mRpL17, mRpL19, mRpL21, mRpL22, mRpL24, mRpL27, mRpL3, mRpL34, mRpL35, mRpL37, mRpL39, mRpL4, mRpL41, mRpL42, mRpL43, mRpL46,
mRpL47, mRpL48, mRpL53, mRpL55, mRpS11, mRpS14, mRpS16, mRpS17, mRpS21, mRpS26, mRpS31, mRpS7, mRRF2, Mrtf, ms(3)K81, msb1l, MSBP, msi, msk, msl-1, msl-2, msl-3, msps, mst, Mst85C,
MTA1-like, Mtch, mtDNA-helicase, mTerf5, MTF-1, mth, mthl1, mthl14, mthl2, mthl8, mts, mud, mura, mus201, mute, Muted, Mvb12, Mvk, mxc, mxt, Myb, Mybbp1A, myo, Myo95E, MYPT-75D,
mys, N, Naa15-16, Naa20A, Nab2, Nacalpha, nAChRbeta3, Nadk1a, Nak, Nap1, Nasp, NAT1, Naxe, ncd, nclb, ncm, Nct, ND-18, ND-B17.2, ND-B18, ND-MLRQ, ND-MNLL, ND-MWFE, ND-PDSW, Ndc80,
Ndf, Ndfip, NdufV3, neb, Neb-cGP, Nek2, Nelf-A, NELF-B, Nelf-E, Neos, nero, nesd, net, NetB, neur, NFAT, Nhe2, NHP2, Nin, NiPp1, Nipped-B, Nipsnap, nito, NKAIN, nkd,
Nle, Nlp, Nmda1, Nmdmc, nmo, Nnf1a, Nnp-1, Noa36, noc, Noc3, nocte, noi, Non2, Non3, nonA, Nop10, Nop17l, nop5, Nop56, Nop60B, Nopp140, not, Not11, Notum, NP15.6,
Npc1a, Nph, Nprl3, Nrg, Nrk, Nrx-IV, Ns1, Ns2, NSD, nsl1, nst, Nsun2, Nt5a, Ntf-2, NTPase, nub, Nubp1, Nubp2, Nufip, numb, Nup153, Nup214, Nup35, Nup37, Nup43,
Nup50, Nup75, Nup98-96, Nurf-38, nvy, oaf, Obp47b, oc, ocm, Oda, odd, Odj, Oga, okr, opa, opm, Orai, Orc5, Orc6, osa, osi, Ost48, OstDelta, Ostgamma, Ote,
ova, oys, p, p115, pAbp, Pabp2, pad, Paip1, Paip2, Pak3, pan, PAN3, Panx, par-6, pasi2, Pat1, path, Patr-1, Patronin, pav, pbl, Pbp49, Pc, Pcf11, Pcif1,
Pcl, pcm, PCNA, pcs, Pcyt1, PDCD-5, pdgy, Pdhb, Pdk1, Pdp, Pdrg1, Pdss2, PDZ-GEF, pea, Pect, pelo, pen-2, peng, Pep, pes, Pex1, Pex10, Pex3, Pez, Pfdn6,
Pfrx, Pgant5, Pgant7, PGAP1, PGAP2, PGAP3, Pgi, Pgls, Pgm2a, PGS1, ph-d, ph-p, Phae1, Phf5a, PhKgamma, pho, Phs, Pi3K68D, Pi3K92E, PIG-B, PIG-C, PIG-H, PIG-N, PIG-U, pigs,
Pih1D1, Pino, pins, Pis, pit, pita, Pits, Pitslre, piwi, pix, Pka-C1, Pka-C3, Plap, PLCXD, PlexB, Pli, pll, Plod, plu, Plzf, PMCA, PNPase, pns, pnt, pnut,
PNUTS, pod1, Pof, PolA1, PolA2, POLDIP2, PolE4, PolG2, PolH, PolI, polo, PolQ, Polr1A, Polr1D, Polr1F, Polr2C, Polr2F, Polr2H, Polr2I, Polr2J, PolZ2, Pomp, Pop2, Pop4, porin,
POSH, Pp1alpha-96A, Pp2A-29B, Pp2C1, Pp4-19C, Ppa, Ppat-Dpck, ppk5, PPP1R15, PPP4R2r, PQBP1, pr, PrBP, prd, Prim2, prod, promL, pros, Prosalpha3T, Prosalpha6, Prosalpha7, Prosap, Prosbeta1, Prosbeta2, Prosbeta4,
Prosbeta5, Prosbeta6, Prosbeta7, Prp18, Prp3, Prp38, Prp39, Prp40, Prp5, Prp8, Prtl99C, prtp, Psa, Psc, Psf1, PsGEF, Psi, Pten, pths, Ptip, PTP-ER, Ptp61F, Ptp69D, Ptpmeg, Ptpmeg2,
PTPMT1, Ptr, puc, puf, Pus1, put, Pvr, pxb, Pxt, pyd, pygo, pyx, pzg, QIL1, qin, qkr58E-1, qkr58E-2, qkr58E-3, r2d2, Rab10, Rab14, Rab18, Rab2, Rab23, Rab26,
Rab27, Rab3-GAP, Rab30, Rab39, Rab4, Rab40, Rab5, Rab6, RabX1, Rac2, Rack1, Rad1, Rad23, Rad60, RAF2, RagA-B, RagC-D, RalGPS, Ran, Ranbp21, RanBP3, RanBPM, Rap1, RapGAP1, ras,
Ras64B, Ras85D, RasGAP1, raskol, Rassf, RASSF8, Rat1, rau, Ravus, Rb97D, Rbcn-3B, Rbf, Rbf2, Rbp1, Rbp1-like, Rcc1, Rcd-1, Rcd1, Rcd4, rdgBbeta, Reck, ReepA, ReepB, ref(2)P, Ref1,
REG, rept, REPTOR-BP, retm, RfC38, Rga, rgr, Rhau, Rheb, rho, Rho1, RhoBTB, RhoGAP54D, RhoGAP71E, RhoGAP92B, RhoGAP93B, RhoGAPp190, RhoGEF2, RhoGEF3, RhoU, rib, Ric, Rif1, rin, RIOK2,
Rip11, Ripalpha, Rlb1, RluA-1, Rm62, RN-tre, RNaseZ, Rnb, Rnf11, RNF220, rngo, RnpS1, ro, robo2, Roc1a, Roc2, rod, Rok, Rop, Rox8, RPA1, Rph, RpL10, RpL11, RpL13,
RpL13A, RpL14, RpL18, RpL18A, RpL22, RpL23, RpL24, RpL24-like, RpL27, RpL28, RpL29, RpL3, RpL30, RpL32, RpL34b, RpL35, RpL35A, RpL36, RpL36A, RpL37-1, RpL37A, RpL38, RpL4, RpL40, RpL41,
RpL6, RpL7, RpL7-like, RpL7A, RpLP0, RpLP0-like, RpLP1, RpLP2, Rpn1, Rpn11, Rpn13, Rpn2, Rpn3, Rpn5, Rpn6, Rpn7, Rpn8, Rpn9, Rpp14a, Rpp14b, Rpp20, RpS11, RpS13, RpS14a, RpS14b,
RpS15, RpS15Ab, RpS16, RpS17, RpS18, RpS19a, RpS19b, RpS2, RpS20, RpS23, RpS24, RpS25, RpS26, RpS27, RpS27A, RpS28b, RpS29, RpS3, RpS3A, RpS4, RpS5a, RpS6, RpS7, RpS8, RpS9,
Rpt3, Rpt4, Rpt5, Rrp1, Rrp4, Rrp42, Rs1, Rsf1, Rsph1, Rtel1, RtGEF, Rtnl1, rump, rux, ry, S, S1P, S6k, S6kII, S6KL, SA1, Saf-B, SAK, salm, Sam-S,
SamDC, Sans, Sap-r, Sap130, Sap30, Sara, Sas-4, sax, sba, Sbds, sbr, Sc2, SC35, sca, SCaMC, SCCRO3, schlank, Scm, scny, SCOT, ScpX, scra, scrib, Scsalpha1, ScsbetaG,
scyl, Sdc, SdhC, sdk, sdt, Sec16, Sec20, Sec23, Sec24CD, Sec61alpha, Sec61beta, Sec71, Sec8, SecS, SelG, Sema1a, Sema1b, Sema2b, senju, Septin1, Septin5, seq, Serinc, Set, Set8,
SF1, SF2, Sf3a2, Sf3b1, Sf3b2, Sf3b3, Sf3b6, sfl, Sfmbt, Sfxn2, Sgf29, sgg, Sh3beta, SH3PX1, shams, shg, shot, shrb, Shrm, sigmar, simj, Sin3A, sina, sip1, sip2,
sip3, Sirt1, Sirt2, Sirt4, Sirt7, Sirup, Six4, siz, skd, Ski6, SKIP, SkpA, sktl, Slbp, Slh, Slik, slim, Slip1, SLIRP2, slmb, slmo, smash, SmB, SMC3, SMC5,
SMC6, SmD1, SmD3, SmE, smg, Smg5, Smg6, smid, smo, Sms, SMSr, Smu1, Smug, Smurf, Smyd5, SmydA-3, snama, SNCF, snf, sno, Snrk, snRNP-U1-70K, snRNP-U1-C, SNRPG, Snx16,
Snx27, Socs36E, sofe, sog, sol, Son, sotv, SoxN, sp3, spas, Spase22-23, spd-2, SpdS, Spec2, spen, spi, spict, spir, spn-A, Spn55B, spo, spoon, Spp, SppL, Spps,
sprt, Sps1, Sps2, Spt, Spt-I, Spt6, sqd, squ, Sr-CII, sra, Sras, Src64B, srl, srp, Srp14, Srp54, Srp68, Srp9, Srrm234, srw, Sry-alpha, Sry-beta, Ssb-c31a, Ssdp, Sse,
Ssl1, ssp, ssp2, Ssrp, sstn, Ssu72, sta, stac, Stam, stas, Stat92E, stau, step, sti, Stim, Stip1, Stt3A, Stt3B, stwl, stx, sty, Su(dx), Su(fu), Su(H), su(Hw),
Su(Tpl), Su(var)2-10, Su(var)2-HP2, Su(var)205, Su(var)3-7, Su(z)12, Sumo, Sur-8, Surf4, Surf6, swa, Sws1, Syb, syd, Sym, Synd, Sys1, Syt14, Syx18, Syx1A, Syx6, t, T48, Tace, Taf10,
Taf10b, Taf12, Taf13, TAF1B, TAF1C-like, Taf3, Taf4, Taf6, Taf7, Taf8, Tailor, Tango11, Tango14, Tango6, Tango9, tank, Tao, Tap42, Tapdelta, tara, Tasp1, Tbc1d15-17, Tbc1d22, TBC1D5, TBC1d7,
Tbcd, Tbp, TBPH, Tctp, Tdrd3, tefu, temp, tex, Tfb4, TfIIA-L, TfIIA-S, TfIIB, TfIIFalpha, Tgi, tgo, Tgt, thr, ths, Tim8, Tim9a, tinc, Tip60, Tis11, tkv, TM9SF2,
TM9SF3, TM9SF4, TMEM216, Tmem63, Tmep, Tmhs, tmod, Tmtc3, Tmx3, Tnks, Tnpo, Tom, Tom7, Top1, Top3beta, Topors, Torsin, TppII, Tpr2, Traf4, tral, trbd, trbl, trem, Trf4-1,
trio, Trl, Trm7-32, trn, TrpRS, trr, Trs23, Tsen15, Tsen34, Tsp26A, Tsp42Ed, Tsp42Ee, Tsp96F, tsr, tsu, Ttc19, Ttc7, TTLL4A, TTLL5, ttm50, tub, tud, Tudor-SN, tum, tutl,
tweek, twi, twin, Txl, tyf, U2A, U2af38, U4-U6-60K, Uba1, Uba3, Ubc10, Ubc7, Ube3a, Ubi-p5E, Ubi-p63E, ubl, UBL3, Ubqn, Ubr1, Ubx, Uch-L5, Uck, Ucp4A, udd, Uev1A,
Ufd1, Ufl1, Ugalt, Ugt316A1, Ulp1, unc, Unc-115a, Unc-76, unk, uno, upd1, Upf1, upSET, UQCR-14, UQCR-6.4, UQCR-C1, UQCR-C2, UQCR-Q, usp, Usp1, Usp10, Usp14, Usp15-31, Usp16-45, Usp2,
Usp20-33, Usp5, Utx, uzip, vap, vari, veli, velo, ver, Vha100-2, Vha14-1, Vha16-1, VhaAC45, VhaM9.7-a, VhaM9.7-b, VhaPPA1-1, vig, vig2, vimar, vir, Vlet, vls, Vml, vnc, Vps13D,
Vps28, Vps29, Vps36, Vps39, Vps60, Vps8, Vrp1, vsg, vvl, wap, Wbp2, wcy, wdb, wde, wdn, Wdr33, Wdr37, wech, Wee1, wmd, woc, WRNexo, wts, wuho, x16,
Xe7, XNP, Xpd, Xrcc2, yellow-e3, yki, YME1L, Ype, yps, Ythdc1, Ythdf, ytr, z, Z600, ZAP3, Zcchc7, Zip48C, Zip99C, zld, Zmynd8, Zn72D, ZnT63C, zuc, Zw10, Zwilch,
Zyx
